Pathway figure: Signaling pathway involved in papain-hydrolyzed glycomacropeptide modulation on HepG2 cell response to hydrogen peroxide or to high-glucose conditions
Paper: Glycomacropeptide Bioactivity and Health: A Review Highlighting Action Mechanisms and Signaling Pathways. Laura Elena Córdova-Dávalos, et al. Nutrients. 2019 Mar;11(3):598. PMC6471465, Figure 7
Candidate Homo sapiens genes, from OCR of the figure and alias matching: AKT3, AKT1, PRKAB2, PRKAG2, PRKAA2, PRKAG1, MAPK3, MAPK1, AKT2, HMOX1, IRS1, KEAP1, MAPK13, MAPK12, MAPK11, MAPK14, PRKAG3, PRKAB1, PIK3R5, PIK3R4, PIK3CA, PIK3CD, PIK3CG, PIK3R3, PRKAA1, PIK3R6, PIK3CB

Caption: Signaling pathway involved in papain-hydrolyzed glycomacropeptide modulation on HepG2 cell response to hydrogen peroxide or to high-glucose conditions. (A) A papain-hydrolyzed glycomacropeptide (GMPH) shows hepatoprotection and antioxidant activity on hydrogen peroxide (H2O2)-induced oxidative damaged in hepatocytes HepG2. Via extracellular-signal-regulated protein kinase (ERK1/2) and mitogen-activated protein (MAP) kinase p38 activation (phosphorylation), GMPH blocks the inhibition of nuclear translocation of the nuclear factor erythroid 2-related factor 2 (Nrf2) induced by H2O2, and, as a consequence, increases heme oxygenase-1 (HO-1) expression. (B) The peptide IPPKKNQDKTE derived from GMPH improves impaired glucose metabolism in high-glucose-induced insulin-resistant HepG2 cells, by increasing glucose intake, promoting glycogenesis, and inhibiting gluconeogenesis. IPPKKNQDKTE blocks the increase in insulin receptor substrate-1 (IRS-1) phosphorylation, and the decrease in adenosine monophosphate (AMP)-activated protein kinase (AMPK) phosphorylation and phosphatidylinositol 3-kinase (PI3K)/protein kinase B (Akt) activation, induced by high-glucose conditions. P, phosphate group; Keap-1, kelch like E3 ubiquitin ligase complex-associated protein-1; ARE, antioxidant response element.
